Organism: Geobacter sp. (strain M21)

Sub-pathway: beta-alanine from L-aspartate
Step 1 of 1: Aspartate 1-decarboxylase, gene panD (GM21_1240), UniProt C6E3N6, EC 4.1.1.11
  L-aspartate + H(+) = beta-alanine + CO2 [RHEA:19497]
  Cofactors: pyruvate
  Location: Cytoplasm
  Evidence for the pathway: by sequence model

Sub-pathway: (R)-pantothenate from (R)-pantoate and beta-alanine
Step 1 of 1: Pantothenate synthetase, gene panC (GM21_1239), UniProt C6E3N5, EC 6.3.2.1
  (R)-pantoate + beta-alanine + ATP = (R)-pantothenate + AMP + diphosphate + H(+) [RHEA:10912]
  Location: Cytoplasm
  Function: Catalyzes the condensation of pantoate with beta-alanine in an ATP-dependent reaction via a pantoyl-adenylate intermediate.
  Evidence for the pathway: by sequence model

Pathway: (R)-pantothenate biosynthesis (cofactor biosynthesis) in Geobacter sp. (strain M21).
